Curated chemical-gene interactions, Comparative Toxicogenomics Database
Organism: Mus musculus

The compound results in decreased expression of mRNA:
- Arg1, Nos2 (PMID 31462297)

The compound results in decreased expression of protein:
- Nlrp3 (PMID 36088791)
- Nos2 (PMID 31462297)

The compound results in decreased cleavage of protein:
- Casp1 (PMID 36088791)

Interactions in context:
- the compound results in decreased expression of and results in decreased activity of ARG1 protein (PMID 31462297)
- the compound inhibits the reaction [[Lipopolysaccharides co-treated with Adenosine Triphosphate] results in increased cleavage of CASP1 protein] (PMID 36088791)
- the compound inhibits the reaction [[Lipopolysaccharides co-treated with Adenosine Triphosphate] results in increased expression of and results in increased secretion of IL18 protein] (PMID 36088791)
- the compound results in decreased expression of and results in decreased secretion of IL18 protein (PMID 36088791)
- the compound inhibits the reaction [[Lipopolysaccharides co-treated with Adenosine Triphosphate] results in increased expression of and results in increased secretion of IL1B protein] (PMID 36088791)
- the compound inhibits the reaction [Lipopolysaccharides results in increased expression of IL1B protein] (PMID 28839360)
- the compound results in decreased expression of and results in decreased secretion of IL1B protein (PMID 36088791)
- STAT3 protein inhibits the reaction [the compound inhibits the reaction [Lipopolysaccharides results in increased expression of IL1B protein]] (PMID 28839360)
- the compound inhibits the reaction [Lipopolysaccharides results in increased expression of IL6 protein] (PMID 28839360)
- STAT3 protein inhibits the reaction [the compound inhibits the reaction [Lipopolysaccharides results in increased expression of IL6 protein]] (PMID 28839360)
- the compound inhibits the reaction [Lipopolysaccharides results in increased phosphorylation of JAK2 protein] (PMID 28839360)
- the compound inhibits the reaction [[Lipopolysaccharides co-treated with Adenosine Triphosphate] results in increased expression of NLRP3 protein] (PMID 36088791)
- the compound inhibits the reaction [Lipopolysaccharides results in increased expression of NOS2 mRNA] (PMID 28839360)
- the compound inhibits the reaction [Lipopolysaccharides results in increased expression of NOS2 protein] (PMID 28839360)
- STAT3 protein inhibits the reaction [the compound inhibits the reaction [Lipopolysaccharides results in increased expression of NOS2 protein]] (PMID 28839360)
- the compound inhibits the reaction [Lipopolysaccharides results in increased expression of PTGS2 mRNA] (PMID 28839360)
- the compound inhibits the reaction [Lipopolysaccharides results in increased expression of PTGS2 protein] (PMID 28839360)
- STAT3 protein inhibits the reaction [the compound inhibits the reaction [Lipopolysaccharides results in increased expression of PTGS2 protein]] (PMID 28839360)
- the compound inhibits the reaction [Lipopolysaccharides results in increased phosphorylation of STAT2 protein] (PMID 28839360)
- STAT3 protein inhibits the reaction [the compound inhibits the reaction [Lipopolysaccharides results in increased expression of TNF protein]] (PMID 28839360)
- the compound inhibits the reaction [Lipopolysaccharides results in increased expression of TNF protein] (PMID 28839360)

Effects on cell and tissue processes:
- the compound results in increased negative regulation of CD8-positive, alpha-beta T cell proliferation, in Bone Marrow, Myeloid-Derived Suppressor Cells (PMID 31462297)
- the compound results in increased negative regulation of cell population proliferation, in Bone Marrow, Myeloid-Derived Suppressor Cells (PMID 31462297)
- the compound results in increased negative regulation of nitric oxide biosynthetic process, in Bone Marrow, Myeloid-Derived Suppressor Cells (PMID 31462297)
- the compound results in increased negative regulation of reactive oxygen species biosynthetic process, in Bone Marrow, Myeloid-Derived Suppressor Cells (PMID 31462297)
- the compound results in increased positive regulation of CD8-positive, alpha-beta T cell proliferation, in CD8-Positive T-Lymphocytes (PMID 31462297)
- the compound inhibits the reaction [[Lipopolysaccharides co-treated with Adenosine Triphosphate] results in increased positive regulation of macrophage migration], in Macrophages, Peritoneal, Cells, Cultured (PMID 36088791)
- the compound inhibits the reaction [Lipopolysaccharides results in increased positive regulation of nitric oxide biosynthetic process], in RAW 264.7 Cells (PMID 28839360)
- STAT3 protein inhibits the reaction [the compound inhibits the reaction [Lipopolysaccharides results in increased positive regulation of nitric oxide biosynthetic process]], in RAW 264.7 Cells (PMID 28839360)
- the compound inhibits the reaction [[Lipopolysaccharides co-treated with Adenosine Triphosphate] results in increased positive regulation of NLRP3 inflammasome complex assembly], in Macrophages, Peritoneal, Cells, Cultured (PMID 36088791)

Compound: prim-O-glucosylcimifugin (MeSH C498945)
